EC 2.4.1.266: glucosyl-3-phosphoglycerate synthase (BRENDA) (part 1 of 2)
Reaction: NDP-glucose + 3-phospho-D-glycerate = NDP + 2-O-(alpha-D-glucopyranosyl)-3-phospho-D-glycerate
Class: Transferases > Glycosyltransferases > Hexosyltransferases
Synonyms: glucosyl-3-phosphoglycerate synthase, glucosyl-3-phosphoglycerate synthase/phosphatase, glucosylphosphoglycerate synthase, GpgS, GpgS protein, GpgS/P, More, MSMEG_5084, RB1005, Rv1208 protein
BRENDA pathways: glycolate and glyoxylate degradation
MetaCyc pathways: glucosylglycerate biosynthesis I; mannosylglucosylglycerate biosynthesis I

Protein in Mycobacterium tuberculosis: gene gpgS or Rv1208 [Empadinhas 2008]; studied in [Pereira 2008]; gpgS (P9WMW9) [Albesa-Jove 2015, Kumar 2014, Albesa-Jove 2017]
Reaction and mechanism in Mycobacterium tuberculosis: NDP-glucose + 3-phospho-D-glycerate = NDP + 2-O-(alpha-D-glucopyranosyl)-3-phospho-D-glycerate (front-side substrate-assisted SNi-type reaction) [Albesa-Jove 2015]; NDP-glucose + 3-phospho-D-glycerate = NDP + 2-O-(alpha-D-glucopyranosyl)-3-phospho-D-glycerate (ordered kinetic mechanism with 3-phosphoglycerate binding first, followed by UDP-glucose) [Kumar 2014]
Substrates and products in Mycobacterium tuberculosis: ADP-alpha-D-glucose + D-3-phosphoglycerate -> ADP + 2-O-(alpha-D-glucopyranosyl)-3-phospho-D-glycerate [Empadinhas 2008]; UDP-glucose + D-3-phosphoglycerate -> UDP + 2-(beta-D-glucosyl)-sn-glycerol 3-phosphate (best substrates) [Empadinhas 2008]; UDP-glucose + 3-phospho-D-glycerate -> UDP + 2-O-(alpha-D-glucopyranosyl)-3-phospho-D-glycerate (three-dimensional structures provide a molecular explanation for the enzymes preference for UDP-containing donor substrates, as well as for its glucose versus mannose discrimination, and uncover the structural determinants for acceptor substrate selectivity) [Pereira 2008]; a single ionizable residue is involved catalysis (pKa = 6.3) that must be deprotonated for full activity. A solvent kinetic isotope effect of 2.0 on kcat is consistent with a proton in flight during the rate-determining step [Kumar 2014]; UDP-glucose + 3-phospho-D-glycerate -> UDP + 2-(O-alpha-D-glucopyranosyl)-3-phospho-D-glycerate [Kumar 2014]; UDP-glucose + 3-phospho-D-glycerate -> UDP + 2-O-(alpha-D-glucopyranosyl)-3-phospho-D-glycerate [Albesa-Jove 2017]
Metals and ions in Mycobacterium tuberculosis: Mg2+ (strictly dependent on) [Empadinhas 2008]
Inhibitors (-) in Mycobacterium tuberculosis: 3-phospho-D-glycerate (competitive with UDP-glucose) [Kumar 2014]; UMP (competitive with UDP-glucose, uncompetitive with 3-phospho-D-glycerate) [Kumar 2014]
Ki in Mycobacterium tuberculosis: 0.21 mM for UMP (substrate UDP-glucose, pH 7.8, 25°C) [Kumar 2014]; 0.22 mM for UMP (substrate 3-phospho-D-glycerate, pH 7.8, 25°C) [Kumar 2014]; 21 mM for 3-phospho-D-glycerate (substrate UDP-glucose, pH 7.8, 25°C) [Kumar 2014]
KM in Mycobacterium tuberculosis: 0.2 mM for 3-phospho-D-glycerate (pH 7.8, 25°C) [Kumar 2014]; 0.25 mM for 3-phospho-D-glycerate (mutant E232A, pH 7.8, 25°C) [Kumar 2014]; 0.48 mM for UDP-glucose (mutant T187A, pH 7.8, 25°C) [Kumar 2014]; 0.58 mM for UDP-glucose (mutant E232A, pH 7.8, 25°C) [Kumar 2014]; 0.74 mM for 3-phospho-D-glycerate (mutant T187A, pH 7.8, 25°C) [Kumar 2014]; 0.82 mM for UDP-glucose (wild-type, pH 7.8, 25°C) [Kumar 2014]; 1.1 mM for 3-phospho-D-glycerate (mutant R261A, pH 7.8, 25°C) [Kumar 2014]; 1.5 mM for UDP-glucose (mutant R261A, pH 7.8, 25°C) [Kumar 2014]; 8 mM for 3-phospho-D-glycerate (mutant H258A, pH 7.8, 25°C) [Kumar 2014]; 20 mM for UDP-glucose (mutant H258A, pH 7.8, 25°C) [Kumar 2014]
kcat in Mycobacterium tuberculosis: 0.012 s-1 for UDP-glucose (mutant T187A, pH 7.8, 25°C) [Kumar 2014]; 0.38 s-1 for UDP-glucose (mutant R261A, pH 7.8, 25°C) [Kumar 2014]; 0.75 s-1 for UDP-glucose (mutant H258A, pH 7.8, 25°C) [Kumar 2014]; 0.82 s-1 for UDP-glucose (wild-type, pH 7.8, 25°C) [Kumar 2014]; 0.83 s-1 for UDP-glucose (mutant E232A, pH 7.8, 25°C) [Kumar 2014]
kcat/KM in Mycobacterium tuberculosis: 0.014 mM-1 s-1 for 3-phospho-D-glycerate (mutant T187A, pH 7.8, 25°C) [Kumar 2014]; 0.024 mM-1 s-1 for UDP-glucose (mutant T187A, pH 7.8, 25°C) [Kumar 2014]; 0.034 mM-1 s-1 for 3-phospho-D-glycerate (mutant H258A, pH 7.8, 25°C) [Kumar 2014]; 0.038 mM-1 s-1 for UDP-glucose (mutant H258A, pH 7.8, 25°C) [Kumar 2014]; 0.248 mM-1 s-1 for UDP-glucose (mutant R261A, pH 7.8, 25°C) [Kumar 2014]; 0.31 mM-1 s-1 for 3-phospho-D-glycerate (mutant R261A, pH 7.8, 25°C) [Kumar 2014]; 1.12 mM-1 s-1 for UDP-glucose (wild-type, pH 7.8, 25°C) [Kumar 2014]; 1.28 mM-1 s-1 for UDP-glucose (mutant E232A, pH 7.8, 25°C) [Kumar 2014]; 3.42 mM-1 s-1 for 3-phospho-D-glycerate (mutant E232A, pH 7.8, 25°C) [Kumar 2014]; 3.58 mM-1 s-1 for 3-phospho-D-glycerate (pH 7.8, 25°C) [Kumar 2014]
Function in Mycobacterium tuberculosis: physiological function (key enzyme that catalyses the first glucosylation step in methylglucose lipopolysaccharide biosynthesis in mycobacteria) [Gest 2008]; physiological function (the increased resilience of this pathogen is due, to a great extent, to its complex, polysaccharide-rich, and unusually impermeable cell wall. Enzymes involved in glycosidic bond synthesis represent more than 1% of all ORFs identified from Mycobacterium tuberculosis. One of them is GpgS, a retaining glycosyltransferase with low sequence homology to any other glycosyltransferases of known structure, which has been identified in two species of mycobacteria and shown to be essential for the survival of Mycobacterium tuberculosis) [Pereira 2008]; malfunction (construction of a MSMEG_5084 knock-out mutant. As compared to its wild-type strain, the knock-out mutant strain mutant displays a significantly reduced growth rate at 37°C. Virtual elimination of the de novo production of methylglucose lipopolysaccharides molecules in the mutant) [Kaur 2009]; physiological function (enzymes responsible for the transfer of the first glucose residue of methylglucose lipopolysaccharides) [Kaur 2009]
Variants in Mycobacterium tuberculosis: D134A (substitution of a canonical GT-A D134XD136 aspartic acid, complete loss of activity) [Kumar 2014]; D136A (substitution of a canonical GT-A D134XD136 aspartic acid, complete loss of activity) [Kumar 2014]; E232A (kinetic parameters similar to wild-type) [Kumar 2014]; H258A (2540-fold increases in Km values) [Kumar 2014]; R256A (mutation in a flexible loop covering the active site, strong increase in Km values) [Kumar 2014]; R261A (kinetic parameters similar to wild-type) [Kumar 2014]; T187A (100fold decrease in the value of kcat) [Kumar 2014]
Subunits in Mycobacterium tuberculosis: dimer [Pereira 2008]
pH optimum in Mycobacterium tuberculosis: 8 [Empadinhas 2008]
Temperature optimum in Mycobacterium tuberculosis: 45 °C [Empadinhas 2008]
Temperature range in Mycobacterium tuberculosis: 20-55 °C (no activity below 20°C and above 55°C) [Empadinhas 2008]
Crystal structure in Mycobacterium tuberculosis: hanging-drop vapour diffusion method at 20°C, three-dimensional structure of the apoenzyme, as well as of its ternary complex with UDP and 3-phosphoglycerate is determined by X-ray crystallography, to a resolution of 2.5 and 2.7 A, respectively [Pereira 2008]; enzyme in the presence of the sugar donor UDP-Glc, the acceptor substrate phosphoglycerate, and the divalent cation cofactor forms a native ternary complex. The catalytic mechanism is a front-side substrate-assisted SNi-type reaction [Albesa-Jove 2015]; structures of the unliganded form and in binary and ternary complexes with substrates. The L loop located in the active site adopts open and closed states. Both states coexist, but the conformational equilibrium is highly displaced to the open conformation. Both phosphoglycerate and UDP-Glc-Mn2+ can separately bind to the GpgS structure. Phosphoglycerate binds to a positively charged pocket located in the C-terminal domain of the enzyme, with the L loop displaying a closed conformation. UDP-Glc binds to a positively charged pocket mainly located in the N-terminal of the enzyme, with the alpha- and beta-phosphates coordinating the metal cofactor Mn2+. Following the reaction, glucosylphosphoglycerate is first released with the assistance of the highly disordered Loop 165-184 [Albesa-Jove 2017]
Cloning in Mycobacterium tuberculosis: gene gpgS, DNA and amino acid sequence determination and analysis, phylogenetic tree [Empadinhas 2008]
Names used in Mycobacterium tuberculosis: glucosyl-3-phosphoglycerate synthase [Empadinhas 2008]; GpgS [Empadinhas 2008, Pereira 2008, Albesa-Jove 2017]; the enzyme belongs to the retaining family 81 glycosyltransferases [Empadinhas 2008]

Protein in Persephonella marina: A9QXB4 [Costa 2007]; A9QXB4 (strain DSM 14350) [Fernandes 2007]
Natural substrates and products in Persephonella marina: UDP-glucose + 3-phospho-D-glycerate -> UDP + 2-O-(alpha-D-glucosyl)-3-phospho-D-glycerate (in Persephonella marina two pathways for synthesis of glucosylglycerate are present: 1. the single-step pathway in with glucosylglycerate synthase (Ggs) catalyzes the synthesis of 2-O-(alpha-D-glucosyl)-D-glycerate in one-step fop, ADP-glucose and D-glycerate, and 2. the two-step pathway in which glucosyl-3-phosphoglycerate synthase (GpgS) catalyzes the conversion of NDP-glucose and D-3-phosphoglycerate into glucosyl-3-phosphoglycerate, which is then converted to 2-O-(alpha-D-glucosyl)-D-glycerate by glucosyl-3-phosphoglycerate phosphatase (GpgP)) [Costa 2007]; the genes for glucosyl-3-phosphoglycerate synthase, GpgS, and glucosyl-3-phosphoglycerate phosphatase, GpgP, the enzymes that lead to the synthesis of glucosylglycerol through the formation of glucosyl-3-phosphoglycerate, are organized in anoperon-like structure with the gene encoding a putative glycosyltransferase, the glucosylglycerate synthase, Ggs, overview, biosynthetic pathway overview [Fernandes 2007]
Substrates and products in Persephonella marina: ADP-glucose + 3-phospho-D-glycerate -> ADP + 2-O-(alpha-D-glucopyranosyl)-3-phospho-D-glycerate (the recombinant GpgS protein of Persephonella marina catalyzes the synthesis of 2-O-(alpha-D-glucopyranosyl)-3-phospho-D-glycerate from UDP-glucose, GDP-glucose, ADP-glucose, and TDP-glucose (in order of decreasing efficiency) and from D-3-phosphoglycerate) [Costa 2007]; GDP-glucose + 3-phospho-D-glycerate -> GDP + 2-O-(alpha-D-glucopyranosyl)-3-phospho-D-glycerate (the recombinant GpgS protein of Persephonella marina catalyzes the synthesis of 2-O-(alpha-D-glucopyranosyl)-3-phospho-D-glycerate from UDP-glucose, GDP-glucose, ADP-glucose, and TDP-glucose (in order of decreasing efficiency) and from D-3-phosphoglycerate) [Costa 2007]; no activity with: ADP-ribose, UDP-acetylgalactosamine, UDP-glucuronic acid, UDP-galactose, GDP-fucose, GDP-mannose, UDP-mannose or ADP-mannose [Costa 2007]; TDP-glucose + 3-phospho-D-glycerate -> TDP + 2-O-(alpha-D-glucopyranosyl)-3-phospho-D-glycerate (the recombinant GpgS protein of Persephonella marina catalyzes the synthesis of 2-O-(alpha-D-glucopyranosyl)-3-phospho-D-glycerate from UDP-glucose, GDP-glucose, ADP-glucose, and TDP-glucose (in order of decreasing efficiency) and from D-3-phosphoglycerate) [Costa 2007]; UDP-glucose + 3-phospho-D-glycerate -> UDP + 2-O-(alpha-D-glucopyranosyl)-3-phospho-D-glycerate (the recombinant GpgS protein of Persephonella marina catalyzes the synthesis of 2-O-(alpha-D-glucopyranosyl)-3-phospho-D-glycerate from UDP-glucose, GDP-glucose, ADP-glucose, and TDP-glucose (in order of decreasing efficiency) and from D-3-phosphoglycerate) [Costa 2007]; ADP-alpha-D-glucose + D-3-phosphoglycerate -> ADP + 2-O-(alpha-D-glucopyranosyl)-3-phospho-D-glycerate [Fernandes 2007]; GDP-glucose + D-3-phosphoglycerate -> GDP + 2-(beta-D-glucosyl)-sn-glycerol 3-phosphate [Fernandes 2007]; UDP-glucose + D-3-phosphoglycerate -> UDP + 2-(beta-D-glucosyl)-sn-glycerol 3-phosphate [Fernandes 2007]
Metals and ions in Persephonella marina: Co2+ (strictly dependent on divalent cations, in the following order of efficiency: Mn2+, Co2+, Mg2+, Ni2+) [Costa 2007]; Mg2+ (strictly dependent on divalent cations, in the following order of efficiency: Mn2+, Co2+, Mg2+, Ni2+) [Costa 2007]; Mn2+ (strictly dependent on divalent cations, in the following order of efficiency: Mn2+, Co2+, Mg2+, Ni2+. The maximum activation is obtained with 1.0 mM Mn2+. 50% of the maximum activity is reached with 0.19 mM Mn2+) [Costa 2007]; K+, Ca2+, Sr2+, Cu2+, Ba2+, and Zn2+, do not stimulate GpgS activity at any concentration [Costa 2007]; Ni2+ (strictly dependent on divalent cations, in the following order of efficiency: Mn2+, Co2+, Mg2+, Ni2+. The specific activities obtained with Ni2+ are similar for both the His-tagged enzyme and the nontagged recombinant enzyme) [Costa 2007]; Mg2+ [Fernandes 2007]
Inhibitors (-) in Persephonella marina: EDTA [Costa 2007]
KM in Persephonella marina: 0.09 mM for 3-phospho-D-glycerate (pH 8.0, 70°C) [Costa 2007]; 0.25 mM for 3-phospho-D-glycerate (pH 8.0, 85°C) [Costa 2007]; 0.3 mM for 3-phospho-D-glycerate (pH 8.0, 90°C) [Costa 2007]; 1.47 mM for UDP-glucose (pH 8.0, 70°C) [Costa 2007]; 1.55 mM for UDP-glucose (pH 8.0, 85°C) [Costa 2007]; 1.58 mM for UDP-glucose (pH 8.0, 90°C) [Costa 2007]; kinetics, recombinant enzyme [Fernandes 2007]
Specific activity in Persephonella marina: 5 µmol/min/mg (substrate: TDP-glucose, pH 8.0, 90°C) [Costa 2007]; 10 µmol/min/mg (substrate: ADP-glucose, pH 8.0, 90°C) [Costa 2007]; 41 µmol/min/mg (substrate: GDP-glucose, pH 8.0, 90°C) [Costa 2007]; 94 µmol/min/mg (substrate: UDP-glucose, pH 8.0, 90°C) [Costa 2007]
Subunits in Persephonella marina: dimer (2 * 46700, calculated from sequence) [Costa 2007]
Molecular weight in Persephonella marina: 46700 Da (2 * 46700, calculated from sequence) [Costa 2007]; 105400 Da (gel filtration) [Costa 2007]
pH optimum in Persephonella marina: 8 (assay at) [Costa 2007]; 6.5 (assay at) [Fernandes 2007]
pH range in Persephonella marina: 7.5-9.5 (pH 7.5: about 60% of maximal activity, pH 9.5: about 80% of maximal activity) [Costa 2007]
Temperature optimum in Persephonella marina: 90 °C [Costa 2007]; 70 °C (assay at) [Fernandes 2007]
Temperature range in Persephonella marina: 60-100 °C (the enzyme is inactive at 40°C, 60°C: about 60% of maximal activity, 100°C: 33% of maximal activity) [Costa 2007]
Thermal stability in Persephonella marina: 70 °C (half-life is 14 min) [Costa 2007]; 90 °C (half-life is 2.3 min) [Costa 2007]
Cloning in Persephonella marina: overexpressed as His-tagged proteins in Escherichia coli [Costa 2007]; gene gpgS, DNA and amino acid sequence determination and analysis, expression in Escherichia coli strain BL21(DE3), the genes for glucosyl-3-phosphoglycerate synthase, GpgS, and glucosyl-3-phosphoglycerate phosphatase, GpgP, the enzymes that lead to the synthesis of glucosylglycerol through the formation of glucosyl-3-phosphoglycerate, are organized in anoperon-like structure with the gene encoding a putative glycosyltransferase, the glucosylglycerate synthase, Ggs, overview [Fernandes 2007]
Purification in Persephonella marina: recombinant GpgS protein [Costa 2007]
Names used in Persephonella marina: GpgS [Costa 2007, Fernandes 2007]; GpgS protein [Costa 2007]; glucosyl-3-phosphoglycerate synthase [Fernandes 2007]

Protein in Mycolicibacterium smegmatis: gpgS (A0R2E6) (gpgS (A0R2E6): fast-growing strain 1102, gene gpgS; gpgS (A0R2E6): strain 1102) [Empadinhas 2008]
Natural substrates and products in Mycolicibacterium smegmatis: UDP-glucose + 3-phospho-D-glycerate -> UDP + 2-O-(alpha-D-glucopyranosyl)-3-phospho-D-glycerate (involved in biosynthesis of methylated polysaccharides) [Empadinhas 2008]
Substrates and products in Mycolicibacterium smegmatis: ADP-alpha-D-glucose + D-3-phosphoglycerate -> ADP + 2-O-(alpha-D-glucopyranosyl)-3-phospho-D-glycerate [Empadinhas 2008]; ADP-glucose + 3-phospho-D-glycerate -> ADP + 2-O-(alpha-D-glucopyranosyl)-3-phospho-D-glycerate [Empadinhas 2008]; GDP-glucose + 3-phospho-D-glycerate -> GDP + 2-O-(alpha-D-glucopyranosyl)-3-phospho-D-glycerate [Empadinhas 2008]; UDP-glucose + 3-phospho-D-glycerate -> UDP + 2-O-(alpha-D-glucopyranosyl)-3-phospho-D-glycerate [Empadinhas 2008]; UDP-glucose + D-3-phosphoglycerate -> UDP + 2-(beta-D-glucosyl)-sn-glycerol 3-phosphate (best substrates) [Empadinhas 2008]
Metals and ions in Mycolicibacterium smegmatis: Mg2+ (strictly dependent on) [Empadinhas 2008]; Mg2+ (activity is strictly dependent on Mg2+, maximal activation at 20 mM) [Empadinhas 2008]
KM in Mycolicibacterium smegmatis: GpgSs exhibits Michaelis-Menten kinetics at 37°C [Empadinhas 2008]; 0.24 mM for 3-phospho-D-glycerate (pH 7.5, 37°C) [Empadinhas 2008]; 1.28 mM for UDP-glucose (pH 7.5, 37°C) [Empadinhas 2008]; 6.08 mM for ADP-glucose (pH 7.5, 37°C) [Empadinhas 2008]; 32.04 mM for GDP-glucose (pH 7.5, 37°C) [Empadinhas 2008]
Subunits in Mycolicibacterium smegmatis: trimer (3 * 33900, calculated from sequence) [Empadinhas 2008]
Molecular weight in Mycolicibacterium smegmatis: 33900 Da (3 * 33900, calculated from sequence) [Empadinhas 2008]; 106900 Da (gel filtration) [Empadinhas 2008]
pH optimum in Mycolicibacterium smegmatis: 8 [Empadinhas 2008]; 8.5 [Empadinhas 2008]
pH range in Mycolicibacterium smegmatis: 6-9.5 (pH 6.0: about 55% of maximal activity, pH 9.5: about 60% of maximal activity) [Empadinhas 2008]; 6-10 (activity range) [Empadinhas 2008]
Temperature optimum in Mycolicibacterium smegmatis: 45 °C [Empadinhas 2008]
Temperature range in Mycolicibacterium smegmatis: 20-55 °C (no activity below 20°C and above 55°C) [Empadinhas 2008]; 30-50 °C (30°C: about 40% of maximal activity, 50°C: about 70% of maximal activity) [Empadinhas 2008]
Thermal stability in Mycolicibacterium smegmatis: 37 °C (half-life value for inactivation of GpgS is 7.28 h) [Empadinhas 2008]; 37 °C (half-life 7.28 h) [Empadinhas 2008]
Storage in Mycolicibacterium smegmatis: 0°C, purified recombinant enzyme, nearly 100% remaining activity after 1 month [Empadinhas 2008]; 22°C, room temperature, purified recombinant enzyme, nearly 100% remaining activity after 1 week [Empadinhas 2008]
Cloning in Mycolicibacterium smegmatis: gene gpgS, DNA and amino acid sequence determination and analysis, phylogenetic tree, expression in Escherichia coli strain BL21 [Empadinhas 2008]; overexpressed in Escherichia coli as a C-terminal His-tagged protein [Empadinhas 2008]
Purification in Mycolicibacterium smegmatis: recombinant enzyme from Escherichia coli [Empadinhas 2008]; recombinant GpgS protein [Empadinhas 2008]
Names used in Mycolicibacterium smegmatis: glucosyl-3-phosphoglycerate synthase [Empadinhas 2008]; GpgS [Empadinhas 2008]; GpgS protein [Empadinhas 2008]; the enzyme belongs to the retaining family 81 glycosyltransferases [Empadinhas 2008]

Protein in Mycobacterium tuberculosis variant bovis: slow-growing strain BCG, gene gpgS [Empadinhas 2008]
Natural substrates and products in Mycobacterium tuberculosis variant bovis: UDP-glucose + 3-phospho-D-glycerate -> UDP + 2-O-(alpha-D-glucopyranosyl)-3-phospho-D-glycerate (involved in biosynthesis of methylated polysaccharides) [Empadinhas 2008]
Substrates and products in Mycobacterium tuberculosis variant bovis: ADP-alpha-D-glucose + D-3-phosphoglycerate -> ADP + 2-O-(alpha-D-glucopyranosyl)-3-phospho-D-glycerate [Empadinhas 2008]; ADP-glucose + 3-phospho-D-glycerate -> ADP + 2-O-(alpha-D-glucopyranosyl)-3-phospho-D-glycerate [Empadinhas 2008]; GDP-glucose + 3-phospho-D-glycerate -> GDP + 2-O-(alpha-D-glucopyranosyl)-3-phospho-D-glycerate [Empadinhas 2008]; UDP-glucose + 3-phospho-D-glycerate -> UDP + 2-O-(alpha-D-glucopyranosyl)-3-phospho-D-glycerate [Empadinhas 2008]; UDP-glucose + D-3-phosphoglycerate -> UDP + 2-(beta-D-glucosyl)-sn-glycerol 3-phosphate (best substrates) [Empadinhas 2008]
Metals and ions in Mycobacterium tuberculosis variant bovis: Mg2+ (strictly dependent on) [Empadinhas 2008]; Mg2+ (activity is strictly dependent on Mg2+, maximal activation at 20-75 mM) [Empadinhas 2008]
KM in Mycobacterium tuberculosis variant bovis: GpgSs exhibits Michaelis-Menten kinetics at 37°C [Empadinhas 2008]; 0.24 mM for 3-phospho-D-glycerate (pH 7.5, 37°C) [Empadinhas 2008]; 2.43 mM for UDP-glucose (pH 7.5, 37°C) [Empadinhas 2008]; 6.63 mM for ADP-glucose (pH 7.5, 37°C) [Empadinhas 2008]; 27.7 mM for GDP-glucose (pH 7.5, 37°C) [Empadinhas 2008]
Subunits in Mycobacterium tuberculosis variant bovis: trimer (3 * 34400, calculated from sequence) [Empadinhas 2008]
Molecular weight in Mycobacterium tuberculosis variant bovis: 34400 Da (3 * 34400, calculated from sequence) [Empadinhas 2008]; 101100 Da (gel filtration) [Empadinhas 2008]
pH optimum in Mycobacterium tuberculosis variant bovis: 8 [Empadinhas 2008]
pH range in Mycobacterium tuberculosis variant bovis: 6-9 (pH 6.0: about 50% of maximal activity, pH 9.5: about 75% of maximal activity) [Empadinhas 2008]; 6-10 (activity range) [Empadinhas 2008]
Temperature optimum in Mycobacterium tuberculosis variant bovis: 45 °C [Empadinhas 2008]
Temperature range in Mycobacterium tuberculosis variant bovis: 20-55 °C (no activity below 20°C and above 55°C) [Empadinhas 2008]; 35-50 °C (30°C: about 35% of maximal activity, 35°C: about 60% of maximal activity, 50°C: about 90% of maximal activity, 55°C: about 25% of maximal activity) [Empadinhas 2008]
Thermal stability in Mycobacterium tuberculosis variant bovis: 37 °C (half-life value for inactivation of GpgS is 12.42 h) [Empadinhas 2008]; 37 °C (half-life: 12.42 h) [Empadinhas 2008]
Storage in Mycobacterium tuberculosis variant bovis: 0°C, purified recombinant enzyme, nearly 100% remaining activity after 1 month [Empadinhas 2008]; 22°C, room temperature, purified recombinant enzyme, nearly 100% remaining activity after 1 week [Empadinhas 2008]
Cloning in Mycobacterium tuberculosis variant bovis: gene gpgS, DNA and amino acid sequence determination and analysis, phylogenetic tree, expression in Escherichia coli strain BL21 [Empadinhas 2008]; overexpressed in Escherichia coli as a C-terminal His-tagged protein [Empadinhas 2008]
Purification in Mycobacterium tuberculosis variant bovis: recombinant enzyme from Escherichia coli [Empadinhas 2008]; recombinant GpgS protein [Empadinhas 2008]
Names used in Mycobacterium tuberculosis variant bovis: glucosyl-3-phosphoglycerate synthase [Empadinhas 2008]; GpgS [Empadinhas 2008]; GpgS protein [Empadinhas 2008]; the enzyme belongs to the retaining family 81 glycosyltransferases [Empadinhas 2008]

Protein in Petrotoga mobilis: gpgS (A9BHI9) [Fernandes 2010]
Natural substrates and products in Petrotoga mobilis: UDP-glucose + 3-phospho-D-glycerate -> UDP + 2-(O-alpha-D-glucopyranosyl)-3-phospho-D-glycerate (the enzyme is involved in the phosphorylating pathway for synthesis of the solute mannosylglucosylglycerate. In Petrotoga mobilis two alternative pathways for the synthesis of mannosylglucosylglycerate are proposed. The first one is a a phosphorylating pathway (with a phosphorylated intermediate) from 3-phosphoglycerate and UDP-glucose to the final solute. The second nonphosphorylating pathway (no phosphorylated intermediates) could represent an alternative route for the synthesis of mannosylglucosylglycerate in Petrotoga mobilis that could lead to the direct conversion of glucosylglycerate and GDP-mannose to mannosylglucosylglycerate. Pathway multiplicity likely reflects a crucial role for mannosylglucosylglycerate in the physiology of Petrotoga mobilis mobilis during stress adaptation) [Fernandes 2010]
Substrates and products in Petrotoga mobilis: ADP-glucose + 3-phospho-D-glycerate -> ADP + 2-(O-alpha-D-glucopyranosyl)-3-phospho-D-glycerate (UDP-glucose is the preferred substrate, but it could be partially replaced by ADP-glucose. D-3-phosphoglycerate is the only acceptor for the synthesis of glucosyl-3-phosphoglycerate) [Fernandes 2010]; UDP-glucose + 3-phospho-D-glycerate -> UDP + 2-(O-alpha-D-glucopyranosyl)-3-phospho-D-glycerate (UDP-glucose is the preferred substrate, but it could be partially replaced by ADP-glucose. D-3-phosphoglycerate is the only acceptor for the synthesis of glucopyranosyl-3-phosphoglycerate) [Fernandes 2010]
Metals and ions in Petrotoga mobilis: Co2+ (the recombinant glucosyl-3-phosphoglycerate synthase (GpgS) is dependent on divalent cations for activity: Co2+, Mn2+, Ni2+, Mg2+, and Zn2+. Co2+ (5 mM) has a more pronounced stimulatory effect) [Fernandes 2010]; Mg2+ (the recombinant glucosyl-3-phosphoglycerate synthase (GpgS) is dependent on divalent cations for activity: Co2+, Mn2+, Ni2+, Mg2+, and Zn2+. Co2+ (5 mM) has a more pronounced stimulatory effect) [Fernandes 2010]; Mn2+ (the recombinant glucosyl-3-phosphoglycerate synthase (GpgS) is dependent on divalent cations for activity: Co2+, Mn2+, Ni2+, Mg2+, and Zn2+. Co2+ (5 mM) has a more pronounced stimulatory effect) [Fernandes 2010]; Ni2+ (the recombinant glucosyl-3-phosphoglycerate synthase (GpgS) is dependent on divalent cations for activity: Co2+, Mn2+, Ni2+, Mg2+, and Zn2+. Co2+ (5 mM) has a more pronounced stimulatory effect) [Fernandes 2010]; Zn2+ (the recombinant glucosyl-3-phosphoglycerate synthase (GpgS) is dependent on divalent cations for activity: Co2+, Mn2+, Ni2+, Mg2+, and Zn2+. Co2+ (5 mM) has a more pronounced stimulatory effect) [Fernandes 2010]
Inhibitors (-) in Petrotoga mobilis: 3-phospho-D-glycerate (progressively inhibitory above 5 mM) [Fernandes 2010]; ADP (strong inhibitor) [Fernandes 2010]; EDTA (0.1 mM, completely inhibits the enzyme activity) [Fernandes 2010]
KM in Petrotoga mobilis: 0.5 mM for 3-phospho-D-glycerate (pH 7.0, 70°C) [Fernandes 2010]; 0.7 mM for 3-phospho-D-glycerate (pH 7.0, 60°C) [Fernandes 2010]; 0.9 mM for UDP-glucose (pH 7.0, 70°C) [Fernandes 2010]; 1 mM for UDP-glucose (pH 7.0, 60°C) [Fernandes 2010]
Subunits in Petrotoga mobilis: dimer (2 * 37100, calculated from sequence) [Fernandes 2010]
Molecular weight in Petrotoga mobilis: 37100 Da (2 * 37100, calculated from sequence) [Fernandes 2010]; 80000 Da (gel filtration) [Fernandes 2010]
pH optimum in Petrotoga mobilis: 7 (60°C) [Fernandes 2010]
pH range in Petrotoga mobilis: 6-8 (pH 6.0: about 80% of maximal activity, pH 8.0: about 50% of maximal activity) [Fernandes 2010]
Temperature optimum in Petrotoga mobilis: 70 °C [Fernandes 2010]
Temperature range in Petrotoga mobilis: 60-75 °C (60°C: about 85% of maximal activity, 75°C: about 60% of maximal activity) [Fernandes 2010]
Thermal stability in Petrotoga mobilis: 60 °C (half-life: 6 min, addition of Co2+ had a negligible stabilizing effect, addition of both substrates increased the half-life of the enzyme to about 16 min) [Fernandes 2010]
Cloning in Petrotoga mobilis: expression in Escherichia coli [Fernandes 2010]
Purification in Petrotoga mobilis: recombinant enzyme [Fernandes 2010]
Names used in Petrotoga mobilis: GpgS [Fernandes 2010]

Protein in Methanococcoides burtonii: gpgS (Q12XX4) [Costa 2006]
Natural substrates and products in Methanococcoides burtonii: GDP-glucose + 3-phospho-D-glycerate -> GDP + 2-O-(alpha-D-glucopyranosyl)-3-phospho-D-glycerate (synthesis of the solute glucosylglycerate proceeds via a two-step pathway involving glucosyl-3-phosphoglycerate synthase (GpgS) and glucosyl-3-phosphoglycerate phosphatase (GpgP). An mpgS gene coding for mannosyl-3-phosphoglycerate synthase (MpgS) is absent) [Costa 2006]
Substrates and products in Methanococcoides burtonii: GDP-glucose + 3-phospho-D-glycerate -> GDP + 2-O-(alpha-D-glucopyranosyl)-3-phospho-D-glycerate [Costa 2006]; no activity with: ADP-ribose, UDP-acetylgalactosamine, UDP-glucuronic acid, UDP-galactose, GDP-fucose, GDP-mannose, UDP-mannose, ADP-mannose, UDP-glucose, TDP-glucose, and ADP-glucose as sugar donors and glycerol, D-2-phosphoglycerate, L-glycerol-3-phosphate, 2,3-diphospho-D-glycerate, and phosphoenolpyruvate [Costa 2006]
Metals and ions in Methanococcoides burtonii: Co2+ (strictly dependent on divalent cations in the following order of efficiency: Mn2+, Co2+, Mg2+. Maximal activity at 1 mM) [Costa 2006]; Mg2+ (strictly dependent on divalent cations in the following order of efficiency: Mn2+, Co2+, Mg2+) [Costa 2006]; Mn2+ (strictly dependent on divalent cations in the following order of efficiency: Mn2+, Co2+, Mg2+. Maximal activity at 1 mM) [Costa 2006]; K+, Ca2+, Sr2+, Cu2+, Ba2+, and Zn2+, do not stimulate GpgS activity at any concentration [Costa 2006]
KM in Methanococcoides burtonii: 0.54 mM for 3-phospho-D-glycerate (pH 7.6, 30°C) [Costa 2006]; 1.6 mM for 3-phospho-D-glycerate (pH 7.6, 50°C) [Costa 2006]; 1.75 mM for GDP-glucose (pH 7.6, 30°C) [Costa 2006]; 3.7 mM for GDP-glucose (pH 7.6, 50°C) [Costa 2006]
Specific activity in Methanococcoides burtonii: 0.0116 µmol/min/mg (pH 7.6, 30°C) [Costa 2006]
Subunits in Methanococcoides burtonii: x * 43000, calculated from sequence [Costa 2006]
Molecular weight in Methanococcoides burtonii: 43000 Da (x * 43000, calculated from sequence) [Costa 2006]
pH optimum in Methanococcoides burtonii: 7.5-8.5 [Costa 2006]
pH range in Methanococcoides burtonii: 6.5-9.5 (pH 6.5: about 55% of maximal activity, pH 9.5: about 70% of maximal activity) [Costa 2006]
Temperature optimum in Methanococcoides burtonii: 50 °C [Costa 2006]
Temperature range in Methanococcoides burtonii: 30-70 °C (30°C: about 50% of maximal activity, 70°C: about 50% of maximal activity) [Costa 2006]
Thermal stability in Methanococcoides burtonii: 4 °C (half-life: 51.3 h) [Costa 2006]; 23 °C (half-life: 11.5 h) [Costa 2006]; 50 °C (half-life: 13.8 h) [Costa 2006]
Cloning in Methanococcoides burtonii: expressed in Escherichia coli [Costa 2006]
Purification in Methanococcoides burtonii: recombinant enzyme [Costa 2006]
Names used in Methanococcoides burtonii: GpgS [Costa 2006]

References:
[Costa 2007] Costa, J.; Empadinhas, N.; da Costa, M.S. Glucosylglycerate biosynthesis in the deepest lineage of the bacteria: characterization of the thermophilic proteins GpgS and GpgP from Persephonella marina (2007), J. Bacteriol., 189, 1648-1654.
[Costa 2006] Costa, J.; Empadinhas, N.; Goncalves, L.; Lamosa, P.; Santos, H.; da Costa, M.S. Characterization of the biosynthetic pathway of glucosylglycerate in the archaeon Methanococcoides burtonii (2006), J. Bacteriol., 188, 1022-1030.
[Fernandes 2007] Fernandes, C.; Empadinhas, N.; da Costa, M.S. Single-step pathway for synthesis of glucosylglycerate in Persephonella marina (2007), J. Bacteriol., 189, 4014-4019.
[Empadinhas 2008] Empadinhas, N.; Albuquerque, L.; Mendes, V.; Macedo-Ribeiro, S.; da Costa, M.S. Identification of the mycobacterial glucosyl-3-phosphoglycerate synthase (2008), FEMS Microbiol. Lett., 280, 195-202.
[Gest 2008] Gest, P.; Kaur, D.; Pham, H.T.; van der, Woerd, M.; Hansen, E.; Brennan, P.J.; Jackson, M.; Guerin, M.E. Preliminary crystallographic analysis of GpgS, a key glucosyltransferase involved in methylglucose lipopolysaccharide biosynthesis in Mycobacterium tuberculosis (2008), Acta Crystallogr. Sect. F, 64, 1121-1124.
[Fernandes 2010] Fernandes, C.; Mendes, V.; Costa, J.; Empadinhas, N.; Jorge, C.; Lamosa, P.; Santos, H.; da Costa, M.S. Two alternative pathways for the synthesis of the rare compatible solute mannosylglucosylglycerate in Petrotoga mobilis (2010), J. Bacteriol., 192, 1624-1633.
[Pereira 2008] Pereira, P.J.B.; Empadinhas, N.; Albuquerque, L.; Sa-Moura, B.; da Costa, M.S.; Macedo-Ribeiro, S. Mycobacterium tuberculosis glucosyl-3-phosphoglycerate synthase: structure of a key enzyme in Methylglucose lipopolysaccharide biosynthesis (2008), PLOS One, 3, e3748.
[Kaur 2009] Kaur, D.; Pham, H.; Larrouy-Maumus, G.; Riviere, M.; Vissa, V.; Guerin, M.E.; Puzo, G.; Brennan, P.J.; Jackson, M. Initiation of methylglucose lipopolysaccharide biosynthesis in mycobacteria (2009), PLoS One, 4(5), e5447.
[Albesa-Jove 2015] Albesa-Jove, D.; Mendoza, F.; Rodrigo-Unzueta, A.; Gomollon-Bel, F.; Cifuente, J.O.; Urresti, S.; Comino, N.; Gomez, H.; Romero-Garcia, J.; Lluch, J.M.; Sancho-Vaello, E.; Biarnes, X.; Planas, A.; Merino, P.; Masgrau, L.; Guerin, M.E. A native ternary complex trapped in a crystal reveals the catalytic mechanism of a retaining glycosyltransferase (2015), Angew. Chem. Int. Ed. Engl., 54, 9898-9902.
[Kumar 2014] Kumar, G.; Guan, S.; Frantom, P.A. Biochemical characterization of the retaining glycosyltransferase glucosyl-3-phosphoglycerate synthase from Mycobacterium tuberculosis (2014), Arch. Biochem. Biophys., 564, 120-127.
[Albesa-Jove 2017] Albesa-Jove, D.; Romero-Garcia, J.; Sancho-Vaello, E.; Contreras, F.X.; Rodrigo-Unzueta, A.; Comino, N.; Carreras-Gonzalez, A.; Arrasate, P.; Urresti, S.; Biarnes, X.; Planas, A.; Guerin, M.E. Structural snapshots and loop dynamics along the catalytic cycle of glycosyltransferase GpgS (2017), Structure, 25, 1034-1044 .